MNXR166257: reaction in the MetaNetX namespace

Reaction: a ubiquinone + NADH = a ubiquinol + NAD(+)
Not balanced or not checked.
Compounds:
- a ubiquinone (MNXM1088977; rheaP:9565)
- NADH (MNXM10; chebi:57945), C21H27N7O14P2, charge -2, SMILES NC(=O)C1=CN([C@@H]2O[C@H](COP(=O)([O-])OP(=O)([O-])OC[C@H]3O[C@@H](N4C=NC5=C4N=CN=C5N)[C@H](O)[C@@H]3O)[C@@H](O)[C@H]2O)C=CC1
- a ubiquinol (MNXM1088978; rheaP:9566)
- NAD(+) (MNXM8; chebi:57540), C21H26N7O14P2, charge -1, SMILES NC(=O)C1=CC=C[N+]([C@@H]2O[C@H](COP(=O)([O-])OP(=O)([O-])OC[C@H]3O[C@@H](N4C=NC5=C4N=CN=C5N)[C@H](O)[C@@H]3O)[C@@H](O)[C@H]2O)=C1

The same reaction in each source database:
- Rhea 23152: a ubiquinone + NADH + H(+) = a ubiquinol + NAD(+)
